Reactions of EC class 1.16.98 outside named pathways (BKMS-react)

- mitochondrial amidoxime reducing component (EC 1.16.98.B1): 2 [Fe(II)-cytochrome b5] + 2 H+ + Nomega-hydroxy-L-arginine = 2 [Fe(III)-cytochrome b5] + H2O + L-arginine
   note: natural substrates
   ids: BRENDA BR53334